Pathway: selenocysteinyl-tRNA(Sec) biosynthesis
Organism: Saccharolobus islandicus (strain M.16.27) (Sulfolobus islandicus)

Class: Aminoacyl-tRNA biosynthesis

Sub-pathway: L-seryl-tRNA(Sec) from L-serine and tRNA(Sec)
Step 1 of 1: Serine--tRNA ligase, gene serS (M1627_1645), UniProt C3N6A0, EC 6.1.1.11
  tRNA(Ser) + L-serine + ATP = L-seryl-tRNA(Ser) + AMP + diphosphate + H(+) [RHEA:12292]
  tRNA(Sec) + L-serine + ATP = L-seryl-tRNA(Sec) + AMP + diphosphate + H(+) [RHEA:42580]
  Location: Cytoplasm
  Evidence for the pathway: by sequence model
